EXTERNAL SIDE OF PLASMA MEMBRANE
Organism: Homo sapiens
Source: DGIdb, category

Members (461):
- ABCA1, ABCA7, ABCG1, ACE, ACKR2, ACKR3, ACKR4, ACSL1, ADA, ADAM20, ADAM21, ADAM29, ADAM30, ADAM9, ADGRA3, ADGRE1, ADRB2, ALCAM, AMOT, ANPEP, ANTXR1, ANXA5, AQP4, ASGR1, ASGR2, ASTN1, ATP1B2, ATP6AP2, AZGP1, B2M, B4GALT1, BCAM, BMPR1A, BTN1A1, BTN2A1, BTN2A2, BTN2A3P, BTN3A1, BTN3A2, BTN3A3, BTNL10P, BTNL2, BTNL3, BTNL8, BTNL9, C17orf99, CA4, CALR, CAPN2, CCR1
- CCR10, CCR2, CCR3, CCR4, CCR5, CCR6, CCR7, CCR8, CCR9, CCRL2, CD14, CD163, CD163L1, CD19, CD1A, CD1B, CD1C, CD1D, CD1E, CD2, CD200R1, CD200R1L, CD207, CD209, CD22, CD226, CD24, CD244, CD248, CD27, CD274, CD276, CD28, CD302, CD33, CD34, CD36, CD3D, CD3E, CD3G, CD4, CD40, CD40LG, CD47, CD5, CD59, CD69, CD74, CD79A, CD79B
- CD80, CD83, CD84, CD86, CD8A, CD9, CDH13, CDH5, CEACAM21, CHADL, CHRNA4, CHRNB2, CLCN3, CLEC10A, CLEC12B, CLEC14A, CLEC17A, CLEC2B, CLEC2D, CLEC4A, CLEC4C, CLEC4D, CLEC4E, CLEC4F, CLEC4G, CLEC4M, CLEC6A, CLPTM1, CNTFR, COLEC10, COLEC11, CR1, CRLF1, CRLF2, CSF2RA, CSF2RB, CSF3R, CTLA4, CTSB, CTSK, CX3CR1, CXCL10, CXCL12, CXCL9, CXCR1, CXCR2, CXCR3, CXCR4, CXCR5, CXCR6
- DAG1, DNAI2, EBI3, ECE1, EFNA5, ENG, ENOX1, ENOX2, ENPEP, ENPP3, EPHA5, EPOR, ERMAP, F10, F2, F3, FAS, FASLG, FCER1A, FCER1G, FCER2, FCGR1A, FCGR1BP, FCGR2A, FCGR2B, FCGR2C, FCGR3A, FCGR3B, FCGRT, FCN1, FCN2, FCN3, FCRL2, FCRL3, FCRL4, FCRL5, FCRL6, FCRLA, FCRLB, FGA, FGB, FGF8, FGG, FLOT1, FOLR1, FOLR2, FOLR3, GFRA1, GFRA2, GFRA3
- GFRA4, GFRAL, GHR, GLRA1, GP1BA, GP2, GPC4, GPIHBP1, GRIA2, GRIA3, GSR, HEG1, HFE, HHLA2, HLA-A, HLA-B, HLA-C, HLA-DRB1, HLA-E, HLA-F, HLA-G, HLA-H, HYAL2, ICAM1, ICOSLG, IDE, IGSF21, IL11RA, IL12B, IL12RB1, IL12RB2, IL13, IL13RA1, IL13RA2, IL17A, IL1R1, IL1RL1, IL21R, IL23R, IL27RA, IL2RA, IL2RB, IL2RG, IL31RA, IL3RA, IL4R, IL5RA, IL6R, IL6ST, IL7R
- IL9R, INSR, ITGA1, ITGA10, ITGA11, ITGA2, ITGA2B, ITGA3, ITGA4, ITGA5, ITGA6, ITGA7, ITGA8, ITGA9, ITGAD, ITGAE, ITGAL, ITGAM, ITGAV, ITGAX, ITGB1, ITGB2, ITGB3, ITGB6, IZUMO1R, KCNJ3, KDR, KIT, KLRC1, KLRC2, KLRC3, KLRC4, KLRD1, KLRK1, LAG3, LAMP1, LDLR, LEPR, LIFR, LILRB1, LRP2, LRRC24, LRRC32, LY6G5B, LY6G5C, LY6G6C, LY6G6D, LY75, LY9, MAP3K5
- MBL2, MCAM, MFAP3, MFGE8, MFSD2A, MICA, MICB, MILR1, MOG, MPL, MR1, MS4A1, MS4A2, MUC16, MUC17, NCAM1, NEU3, NHERF1, NRCAM, NT5E, OSMR, P2RX1, P2RX7, P4HB, PDCD1, PDCD1LG2, PDGFRA, PECAM1, PKHD1, PLAU, PLAUR, PLET1, PLG, PRLR, PRND, PRNP, PTPRC, RAET1E, RAET1G, RAET1L, RS1, RSC1A1, RTBDN, RTN4R, RTN4RL2, S1PR1, SCNN1A, SCNN1B, SCNN1G, SCUBE1
- SDC1, SELE, SELL, SELP, SEMA7A, SERPINA5, SLAMF1, SLAMF6, SLAMF7, SLAMF9, SLC12A2, SLC12A4, SLC12A6, SLC12A7, SLC13A2, SLC13A3, SLC13A5, SLC16A1, SLC16A10, SLC16A12, SLC16A2, SLC19A1, SLC22A1, SLC22A11, SLC22A2, SLC22A3, SLC22A4, SLC22A5, SLC27A1, SLC27A3, SLC27A4, SLC28A1, SLC28A2, SLC28A3, SLC29A1, SLC29A2, SLC29A4, SLC2A1, SLC2A10, SLC2A4, SLC36A1, SLC3A2, SLC43A1, SLC43A2, SLC47A1, SLC4A3, SLC4A4, SLC4A8, SLC5A1, SLC5A2
- SLC5A3, SLC5A5, SLC5A6, SLC6A1, SLC6A11, SLC6A12, SLC6A13, SLC6A14, SLC6A20, SLC6A6, SLC6A9, SLC7A1, SLC7A3, SLC7A5, SLC7A6, SLC7A8, SPA17, SPN, ST14, STAB2, TAS2R16, TCN2, TFR2, TFRC, TGFBR2, TGFBR3, THBD, THBS1, THY1, TLR4, TLR8, TMC1, TMEM123, TMEM219, TNF, TNFRSF11A, TNFRSF13C, TNFRSF14, TNFRSF18, TNFRSF4, TNFRSF9, TRGC1, TRGC2, TRGV1, TRGV2, TRGV3, TRGV4, TRGV5, TRGV8, TRGV9
- TRPM8, TRPV1, ULBP1, ULBP2, ULBP3, UMODL1, VCAM1, VTCN1, WNK1, WNK3, XCR1